Organism: Homo sapiens
Source: ImmPort immune gene lists

Genes (291):
TRAV39, TRAV24, TRAV22, PTPN6, CDK4, TRDD2, TRAJ21, TRAC, TRAV8-3, KRAS, TRAV2, TRAJ8, TRBV25-1, TRBV27, TRBV19, TRAV7, TRDJ4, TRBV5-6, CD3D, ICOS, SOS2, PIK3R3, TRBC1, TRBV11-3, CBL,
TRAJ12, AKT3, CHUK, TRBV13, TRBV6-2, TRBJ1-3, MALT1, TRAV35, TRAJ45, CHP2, TRBV6-3, CBLC, TRBV15, TRAJ16, TRAV19, TRAJ47, TRAV26-1, TRAJ46, MAP3K8, TRGV3, JUN, TRBV5-8, CHP1, TRGV8, TRAJ52,
TRBV10-1, TRBJ1-1, TRBV7-3, TRAV38-2DV8, PDK1, PIK3CA, AKT2, ITK, TRDJ1, TRBV10-2, CD3E, TRBV5-1, TRDV3, TRAV27, TRAV8-2, NFAT5, TRGJP, TRBV7-6, TRBV6-6, TRAJ5, TRGV9, TRAJ33, TRBJ2-2, TRBJ1-2, TRBJ2-7,
MAP3K14, TRAV10, TRBV7-9, TRAJ49, TRBV14, TRAJ13, GRAP2, CTLA4, FOS, NFATC3, TRBV9, TRBV3-1, TRAJ53, TEC, RELA, FYN, CD40LG, TRBD1, TRAV16, TRAV26-2, TRAV30, TRGJP2, NFKBIE, NFATC1, CD4,
LCP2, TRAV9-2, TRGC2, NCK2, PRKCQ, TRAV29DV5, TRAJ1, TRGJP1, TRAJ23, TRAJ4, RHOA, TRAV40, IL10, PPP3R2, TRAJ36, NCK1, TRAJ34, TRAV12-3, CD28, PIK3CB, TRAV21, TRGJ1, TRBV29-1, TRBV5-4, TRAJ29,
TRBJ1-6, TRAJ10, VAV3, TRDV2, TRBJ2-1, TRBV30, TRAV38-1, TRAV8-4, TRAV34, PIK3CG, NRAS, TRBV6-8, TRBJ2-6, TRAJ32, NFATC4, TRAJ14, TRBV7-8, PIK3CD, PDCD1, TRAJ39, PIK3R2, TRAJ18, PAK4, TRBV10-3, IKBKG,
TRAJ50, TRAV13-1, TRBV24-1, TRDD1, TRAJ22, PAK1, TNF, TRGJ2, TRBV11-2, TRAJ20, PAK5, TRAV20, TRAV17, TRBD2, TRAJ9, TRBV28, TRAJ43, TRAJ35, PLCG1, TRBV17, CD3G, NFKBIB, RASGRP1, HRAS, TRDV1,
TRAV13-2, TRAV5, TRBJ2-5, TRAV8-6, PIK3R1, TRBJ1-4, ZAP70, TRGV5, TRAJ15, PAK2, LAT, TRDJ2, TRAV8-1, NFKB1, TRBV4-2, SOS1, PPP3CB, TRBJ1-5, TRAV1-2, PPP3CC, TRBV7-4, TRAJ37, TRBV12-5, TRBJ2-3, TRAJ17,
TRDJ3, TRGC1, TRGV4, CARD11, TRAJ61, TRBV16, TRAJ56, TRBC2, TRAV9-1, PPP3CA, TRBV6-1, PAK6, TRAJ38, TRAV23DV6, TRAJ26, TRAJ6, PAK3, TRAJ44, TRBV11-1, TRBV7-7, NFKBIA, TRAV4, TRAJ2, TRBV6-7, TRAJ11,
TRAV3, IL5, TRAJ54, TRAV25, LCK, TRAJ19, TRAJ3, PTPRC, IKBKB, TRAV41, TRAJ7, VAV1, TRBJ2-4, TRBV5-7, TRAJ27, CSF2, TRAJ31, IL2, TRAJ41, TRAV12-2, TRAJ24, TRAV12-1, CD8A, TRBV6-5, TRBV18,
TRAV1-1, TRAJ48, TRBV20-1, VAV2, TRBV4-1, CDC42, TRAJ30, NFATC2, TRGV2, TRAV8-7, CD8B, TRBV2, PPP3R1, CBLB, TRAV36DV7, GRB2, TRAV18, TRDC, IL4, AKT1, PIK3R5, TRBV12-3, TRBV5-5, TRBV7-2, TRAV6,
TRAV14DV4, TRAJ58, TRAJ40, TRAJ57, TRDD3, TRAJ59, BCL10, TRBV6-9, TRAJ25, TRAJ28, TRBV4-3, TRBV6-4, CD247, TRAJ42, IFNG, TRBV12-4

Gene list: TCRsignalingPathway
